HTR6 (5-hydroxytryptamine (serotonin) receptor 6)
Signalling relations curated in SPIKE. Organism: Homo sapiens.

Member of: Rhodopsin-alpha (family)
Interacts with: FYN (Y2H) [PMID 17145710]